3-acetylpropionic acid (cpd32959) in ModelSEED biochemistry

formula C5H7O3, charge -1, mass 115.108; SMILES CC(=O)CCC(=O)[O-]; InChIKey JOOXCMJARBKPKM-UHFFFAOYSA-M

Synonyms: 4-ketovaleric acid; 4-oxopentanoate; 4-oxovaleric acid; gamma-ketovaleric acid; levulinate

MetaCyc CPD-16942

Formed in:
- H2O + NAD + (4S)-4-aminopentanoate <=> NADH + NH3 + H+ + 3-acetylpropionic acid (rxn60057)
Consumed in:
- ATP + CoA + 3-acetylpropionic acid <=> PPi + AMP + 4-oxopentanoyl-CoA (rxn42333, EC 6.2.1.2)